fam49a (ZFIN:ZDB-GENE-031002-50)
GO-CAM causal activity model. Organism: Danio rerio.

Annotated activities:
- cyria acts causally upstream of or within regulation of T cell differentiation [genetic interaction: PMID 27827822]
- cyria acts causally upstream of or within thymus development [mutant phenotype: PMID 27827822]